Pathway figure: Pathways involved in Trimetazidine (TMZ)-mediated EMT inhibition in DN
Paper: Trimetazidine Inhibits Renal Tubular Epithelial Cells to Mesenchymal Transition in Diabetic Rats via Upregulation of Sirt1. Yong Yang, et al. Front Pharmacol. 2020;11:1136. PMC7403491, F8
Candidate Homo sapiens genes, from OCR of the figure and alias matching: NAMPT, SIRT1, TGFB1, TGFB2, TGFB3, SMAD1, SMAD4, SMAD5, SMAD6, SMAD7, SMAD9, SMAD2, SMAD3, ITK, SLC22A3

Caption: Schematic of pathways involved in Trimetazidine (TMZ)-mediated EMT inhibition in DN. In diabetic environment, ROS pathway and TGFβ/Smad pathway together induce tubule epithelial cells (TECs) to produce EMT. TMZ inhibits EMT generation by suppressing these two pathways via upregulating Sirt1 expression in TECs in DN (Sirt1 inhibits the ROS pathway by deacetylating FoxO1, and inhibits TGFβ/Smad pathway by deacetylating Smad4). Both the expression and activity of Sirt1 are regulated by NAD+. The generation of NAD+ depends on de novo synthesis and salvage pathway, and the latter is its main source. Nampt is the rate-limiting enzyme of the salvage pathway. TMZ promotes NAD+ production in DN by up-regulating Nampt expression. In conclusion, TMZ inhibits EMT generation by upregulating Sirt1 expression depending on Nampt/NAD+pathway in DN.
